Reaction: sn-glycero-3-phospho-(1'-rac-glycerol) + tetradecenoic acid = 1-Acyl-sn-glycero-3-phosphoglycerol tetradec-7-enoyl + H2O
Not balanced or not checked.
Compounds:
- sn-glycero-3-phospho-(1'-rac-glycerol) (MNXM1106891; chebi:84515), C6H14O8P, charge -1, SMILES O=P([O-])(OCC(O)CO)OC[C@H](O)CO
- tetradecenoic acid (MNXM83847; chebi:36004), CHO2*, charge 0, SMILES [*]C(=O)O
- 1-Acyl-sn-glycero-3-phosphoglycerol tetradec-7-enoyl (MNXM147677; seedM:cpd15320)
- H2O (WATER; mnx:WATER), H2O, charge 0, SMILES [H]O[H]

The same reaction in each source database:
- ModelSEED: H2O + 1-Acyl-sn-glycero-3-phosphoglycerol tetradec-7-enoyl = H+ + Glycerophosphoglycerol + tetradecenoate

Names: Lysophospholipase L1 (2-acylglycerophosphoglycerol, n-C14:1) (periplasm); LPLIPAL1G141pp; Lysophospholipase L1 (2-acylglycerophosphoglycerol, n-C14:1); lysophospholipase
EC numbers: 3.1.1.5 (lysophospholipase)
Source identifiers: ModelSEED rxn08812
MetaNetX MNXR135856
